Mechanisms for constitutive nuclear accumulation of Nrf2 in cancer
The Keap1-Nrf2 pathway: Mechanisms of activation and dysregulation in cancer. Emilia Kansanen, et al. Redox Biol. 2013;1(1):45-49. PMC3757665, F3

Mechanisms for constitutive nuclear accumulation of Nrf2 in cancer. (A) Somatic mutations in Nrf2 or Keap1 disrupt the interaction of these two proteins. In Nrf2, mutations affect ETGE and DLG motifs, but in Keap1 mutations are more evenly distributed. Furthermore, oncogene activation, such as KrasG12D, or disruption of tumor suppressors, such as PTEN can lead to transcriptional induction of Nrf2 and an increase in nuclear Nrf2. (B) Hypermethylation of the Keap1 promoter in lung and prostate cancer leads to reduction of Keap1 mRNA expression, which increases the nuclear accumulation of Nrf2 . (C) In familial papillary renal carcinoma, the loss of fumarate hydratase enzyme activity leads to the accumulation of fumarate and further to succination of Keap1 cysteine residues (2SC). This post-translational modification leads to the disruption of Keap1-Nrf2 interaction and nuclear accumulation of Nrf2 . (D) Accumulation of disruptor proteins such as p62 and p21 can disturb Nrf2-Keap1 binding and results in an increase in nuclear Nrf2. p62 binds to Keap1 overlapping the binding pocket for Nrf2 and p21 directly interacts with the DLG and ETGE motifs of Nrf2, thereby competing with Keap1 .

Candidate Mus musculus genes, from OCR of the figure and alias matching: Keap1, Mal, 106821731
